Leaf lipid pathways and hypotheses for acyl flux into TAG
Reorganization of Acyl Flux through the Lipid Metabolic Network in Oil-Accumulating Tobacco Leaves. Xue-Rong Zhou, et al. Plant Physiol. 2020 Feb;182(2):739-755. PMC6997700, F1

Model of leaf lipid pathways and hypotheses for acyl flux into TAG. Plastid-localized fatty acid synthesis (F.A.S.) and the chloroplast-localized prokaryotic pathway are in the green box. All other reactions represent extraplastidial metabolism. Solid arrowheads represent flux of the glycerol backbone and open arrowheads represent acyl transfer reactions. Dashed lines and boxes represent uncertainty in acyl flux in HO tobacco lines, and uppercase letters A–C represent three hypotheses for altered acyl flux in HO tobacco lines: the use of de novo DAG by AtDGAT1 for a Kennedy pathway TAG synthesis (A); uncertain quantitative flux through acyl editing that affects incorporation of PC-modified fatty acids in TAG (B); and the use of a membrane lipid-derived DAG by AtDGAT1 for TAG synthesis (C).

Candidate Homo sapiens genes, from OCR of the figure and alias matching: LPA, PC, FAS
